3-decyl-4-undecyloxetan-2-one (cpd33107) in ModelSEED biochemistry

formula C24H46O2, charge 0, mass 366.626; SMILES CCCCCCCCCCCC1OC(=O)C1CCCCCCCCCC; InChIKey QDVYKQXNQLEOKC-UHFFFAOYSA-N

MetaCyc CPD-19868

Formed in:
- ATP + (2R,3S)-2-decyl-3-hydroxytetradecanoate <=> PPi + AMP + 3-decyl-4-undecyloxetan-2-one (rxn45840)
Consumed in:
- 3-decyl-4-undecyloxetan-2-one => CO2 + (11Z)-tricos-11-ene (rxn44441)